MNXR154262: Acyl-COA: diacylglycerol acyltransferase (20:5(5Z,8Z,11Z,14Z,17Z)/20:5(5Z,8Z,11Z,14Z,17Z)/16:3(6Z,9Z,12Z))

Reaction: 1,2-Diacyl-sn-glycerol(20:5(5Z,8Z,11Z,14Z,17Z)/20:5(5Z,8Z,11Z,14Z,17Z)) (MNXM1091561) + (6Z,9Z,12Z)-hexadecatrienoyl-CoA (C16:3) (MNXM1093120) = Triacylglycerol (20:5(5Z,8Z,11Z,14Z,17Z)/20:5(5Z,8Z,11Z,14Z,17Z)/16:3(6Z,9Z,12Z)) (MNXM1094227) + CoA (MNXM727276)
Not balanced or not checked.
Compounds:
- 1,2-Diacyl-sn-glycerol(20:5(5Z,8Z,11Z,14Z,17Z)/20:5(5Z,8Z,11Z,14Z,17Z)) (MNXM1091561; biggM:12dgr205n3)
- (6Z,9Z,12Z)-hexadecatrienoyl-CoA (C16:3) (MNXM1093120; biggM:hd6912coa)
- Triacylglycerol (20:5(5Z,8Z,11Z,14Z,17Z)/20:5(5Z,8Z,11Z,14Z,17Z)/16:3(6Z,9Z,12Z)) (MNXM1094227; biggM:tag205n3205n3163n4)
- CoA (MNXM727276; chebi:57287), C21H32N7O16P3S, charge -4, SMILES CC(C)(COP(=O)([O-])OP(=O)([O-])OC[C@H]1O[C@@H](N2C=NC3=C2N=CN=C3N)[C@H](O)[C@@H]1OP(=O)([O-])[O-])[C@@H](O)C(=O)NCCC(=O)NCCS

The same reaction in each source database:
- BiGG ACOADAGAT_EPA_EPA_HDTE_c (Acyl-COA: diacylglycerol acyltransferase (20:5(5Z,8Z,11Z,14Z,17Z)/20:5(5Z,8Z,11Z,14Z,17Z)/16:3(6Z,9Z,12Z))): Coenzyme A + Triacylglycerol (20:5(5Z,8Z,11Z,14Z,17Z)/20:5(5Z,8Z,11Z,14Z,17Z)/16:3(6Z,9Z,12Z)) = (6Z,9Z,12Z)-hexadecatrienoyl-CoA (C16:3) + 1,2-Diacyl-sn-glycerol(20:5(5Z,8Z,11Z,14Z,17Z)/20:5(5Z,8Z,11Z,14Z,17Z))
